Relations of Homo sapiens IGHV5-78 in Comparative Toxicogenomics Database, through Pathway Commons

IGHV5-78 is affected by paracetamol [PMID 26690555].